SII thrombotic-inflammatory pathway
The systemic immune-inflammation index in coronary heart disease: a narrative review of thromboinflammation, phenotype-dependent utility, and clinical translation. Mengyao Liu, et al. Front Cardiovasc Med. 2026 Apr 28;13(NA). PMC13160730, F2

Schematic diagram of the SII thrombotic-inflammatory pathway. Created in BioRender. Liu, M. (2026). https://BioRender.com/hx3fb6s. The schematic is organized into three functional regions. The lower-left region illustrates platelets as “amplifiers” of inflammation: following endothelial damage activated platelets release chemokines and recruit neutrophils via P-selectin-PSGL1, thereby inducing NETs formation; PNAs anchor to the plaque site, amplifying the coagulation response. HMGB1 released by platelets further induces NETs release via TLR4, while NETs in turn reactivate platelets, forming a positive feedback loop. The central-right region depicts NETs as “triggers” of thrombotic inflammation: activated neutrophils release DNA, histones, and proteases to form NETs, which provide a scaffold for thrombi; NETs degrade collagen, disrupt the fibrin cap, activate platelets and coagulation factor XII, and inhibit protein C activation, thereby disrupting the anticoagulant balance and ultimately promoting acute arterial occlusion. The upper region shows lymphocytopenia as a “disruptive factor”: Tregs suppress platelet and NET activation via the CD39/CD73-adenosine-A2AR pathway and secrete IL-10/TGF-β to inhibit inflammatory responses; B cells secrete IgM to clear oxLDL and inhibit NET formation. Lymphopenia leads to the failure of immune regulation, causing the NET-platelet positive feedback loop to spiral out of control, thereby accelerating the progression of atherosclerosis

Candidate Homo sapiens genes, from OCR of the figure and alias matching: CCL5, MPO, TLR4, HMGB1
